Curated chemical-gene interactions, Comparative Toxicogenomics Database
Organism: Rattus norvegicus

The compound binds to protein:
- Htr1b (PMID 11888550)

Interactions in context:
- [the compound results in decreased activity of HTR1B protein] which results in decreased susceptibility to Pilocarpine (PMID 2533336)

Compound: cyanopindolol (MeSH C047975)
